Malonyl-CoA biosynthesis in Synechococcus sp. (strain WH7803)

Class: Lipid metabolism

Sub-pathway: malonyl-CoA from acetyl-CoA
Step 1 of 1: Acetyl-coenzyme A carboxylase carboxyl transferase subunit alpha, gene accA (SynWH7803_0656), UniProt A5GJG7, EC 2.1.3.15
  N(6)-carboxybiotinyl-L-lysyl-[protein] + acetyl-CoA = N(6)-biotinyl-L-lysyl-[protein] + malonyl-CoA [RHEA:54728]
  Location: Cytoplasm
  Evidence for the pathway: by sequence model
Step 1 of 1: Acetyl-coenzyme A carboxylase carboxyl transferase subunit beta, gene accD (SynWH7803_1148), UniProt A5GKV9, EC 2.1.3.15
  N(6)-carboxybiotinyl-L-lysyl-[protein] + acetyl-CoA = N(6)-biotinyl-L-lysyl-[protein] + malonyl-CoA [RHEA:54728]
  Cofactors: Zn(2+)
  Location: Cytoplasm
  Function: Component of the acetyl coenzyme A carboxylase (ACC) complex. Biotin carboxylase (BC) catalyzes the carboxylation of biotin on its carrier protein (BCCP) and then the CO(2) group is transferred by the transcarboxylase to acetyl-CoA to form malonyl-CoA.
  Evidence for the pathway: by sequence model
